Source: MetaCyc pathway diagram

Processes:
1. 2 GSSH + A(H2) => A + hydrogen sulfide + bisorganyltrisulfane
2. GSSG + hydrogen sulfide => GSSH + glutathione
3. S0 + glutathione => GSSH
4. O2 + GSSH => S-sulfinatoglutathione + H+
   catalysed by: persulfide dioxygenase; AFE_0269 (sulfur dioxygenase β subunit, Sdo)
5. H2O + S-sulfinatoglutathione => glutathione + sulfite + H+
6. hydrogen sulfide + an electron-transfer quinone => intracellular S0 + an electron-transfer quinol
   catalysed by: sulfide:quinone reductase [plasma membrane]; Sqr [outer membrane-bounded periplasmic space]; Sqr (inhibited by aurachin C, 2-n-nonyl-4-hydroxyquinoline-N-oxide); Sqr; sulfide:quinone reductase
7. glutathione + intracellular S0 => GSSH
8. 3 H2O + 4 Fe3+ + GSSH <=> 6 H+ + 4 Fe2+ + glutathione + sulfite
   catalysed by: sulfur:ferric ion oxidoreductase (inhibited by Zn2+ [outer membrane-bounded periplasmic space], Co2+ [outer membrane-bounded periplasmic space], Pb2+ [outer membrane-bounded periplasmic space], Cu2+ [outer membrane-bounded periplasmic space], Ni2+ [outer membrane-bounded periplasmic space])
9. 2 Fe3+ + H2O + sulfite <=> 2 H+ + 2 Fe2+ + sulfate
   catalysed by: sulfite:ferric ion oxidoreductase (sulfite:ferric ion oxidoreductase β subunit, sulfite:ferric ion oxidoreductase α subunit) (inhibited by tiron [plasma membrane], Fe2+ [plasma membrane], 2,2'-dipyridyl [plasma membrane])
10. H2O + sulfite + 2 an oxidized c-type cytochrome => 2 a reduced c-type cytochrome + 2 H+ + sulfate
   catalysed by: sulfite dehydrogenase (needs or is activated by heme c, Mo2+, heme b) (inhibited by sulfate, phosphate, chloride); sulfite dehydrogenase [plasma membrane]; sulfite dehydrogenase (sulfite dehydrogenase β subunit, sulfite dehydrogenase α subunit, sulfite dehydrogenase γ subunit) (inhibited by Hg2+, N-ethylmaleimide, arsenite, iodoacetate); sulfite dehydrogenase (SorA, SorB) (needs or is activated by heme d, Mo2+, heme b) (inhibited by sulfate); sulfite dehydrogenase

Pathway name: superpathway of sulfide oxidation (Acidithiobacillus ferrooxidans)

Identifier: PWY-5294
